# Unfolded_Proteins
Type: stimulus
Organism: Homo sapiens
Identifier: SIGNOR-ST22

Targets:
- Unfolded_Proteins (stimulus) up-regulates CREB3L1 (indirect). PMID 16417584
- Unfolded_Proteins (stimulus) up-regulates CREB3L2 (indirect). PMID 17178827
- Unfolded_Proteins (stimulus) up-regulates ERN1 (indirect). PMID 31226023
- Unfolded_Proteins (stimulus) up-regulates ERP44 (indirect). PMID 11847130
- Unfolded_Proteins (stimulus) increases the expression of HERPUD1 (indirect). PMID 10922362
- Unfolded_Proteins (stimulus) up-regulates Protein_aggregates (phenotype) (indirect). PMID 9502314
- Unfolded_Proteins (stimulus) down-regulates HSPA5 (indirect). PMID 31226023